Cisplatin (part 6 of 34)
Homo sapiens, Comparative Toxicogenomics Database, MeSH D002945

- [Cisplatin co-treated with jinfukang] results in decreased expression of BIRC5 mRNA (PMID 27392435)
- [Cisplatin co-treated with Quercetin] results in decreased expression of BIRC5 protein (PMID 16082193)
- Cisplatin inhibits the reaction [Piroxicam results in increased expression of BIRC5 mRNA] (PMID 21858171)
- Cisplatin results in increased expression of and results in increased phosphorylation of BIRC5 protein (PMID 15981204)
- Noscapine promotes the reaction [Cisplatin results in decreased expression of BIRC5 protein] (PMID 20674069)
- Proadifen inhibits the reaction [Cisplatin results in increased expression of BIRC5 protein] (PMID 26721606)
- tanshinone inhibits the reaction [Cisplatin results in increased expression of BIRC5 mRNA] (PMID 21165580)
- [TNFSF10 protein co-treated with Cisplatin] results in decreased expression of BIRC5 protein (PMID 21252285)
- BIRC6 results in decreased susceptibility to Cisplatin (PMID 21542283)
- [Cisplatin co-treated with jinfukang] results in decreased expression of BIRC6 mRNA (PMID 27392435)
- [Cisplatin co-treated with jinfukang] results in increased expression of BLCAP mRNA (PMID 27392435)
- [Cisplatin co-treated with jinfukang] results in increased expression of BLNK mRNA (PMID 27392435)
- [Cisplatin co-treated with Panobinostat] affects the expression of BMAL2 mRNA (PMID 21791302)
- BMI1 inhibits the reaction [Cisplatin results in increased cleavage of CASP8 protein] (PMID 21445297)
- BMI1 inhibits the reaction [Cisplatin results in increased phosphorylation of CHEK2 protein] (PMID 21445297)
- BMI1 inhibits the reaction [Cisplatin results in increased phosphorylation of H2AX protein] (PMID 21445297)
- BMI1 protein inhibits the reaction [Cisplatin results in increased abundance of Reactive Oxygen Species] (PMID 21445297)
- BMI1 protein inhibits the reaction [Cisplatin results in increased activity of CASP3 protein] (PMID 21311599)
- BMI1 protein inhibits the reaction [Cisplatin results in increased activity of CASP9 protein] (PMID 21311599)
- BMI1 protein results in decreased susceptibility to Cisplatin (PMID 21311599, 21445297)
- Cisplatin promotes the reaction [jinfukang results in decreased expression of BMI1 mRNA] (PMID 27392435)
- [Cisplatin results in decreased susceptibility to Cisplatin] which results in increased expression of BMI1 mRNA (PMID 21342274, 30871063)
- [Cisplatin results in decreased susceptibility to Cisplatin] which results in increased expression of BMI1 protein (PMID 21342274)
- jinfukang promotes the reaction [Cisplatin results in decreased expression of BMI1 mRNA] (PMID 27392435)
- [Cisplatin co-treated with Paclitaxel] results in decreased expression of BMP2 mRNA (PMID 20705681)
- [Cisplatin results in decreased susceptibility to Cisplatin] which results in increased expression of BMP2 mRNA (PMID 30871063)
- [Cisplatin co-treated with jinfukang] results in decreased expression of BMP2K mRNA (PMID 27392435)
- BMP7 protein affects the susceptibility to Cisplatin (PMID 16217747)
- [Cisplatin co-treated with jinfukang] results in decreased expression of BMPER mRNA (PMID 27392435)
- [Cisplatin co-treated with jinfukang] results in decreased expression of BMPR1B mRNA (PMID 27392435)
- Cisplatin promotes the reaction [jinfukang results in decreased expression of BNC1 mRNA] (PMID 27392435)
- jinfukang promotes the reaction [Cisplatin results in decreased expression of BNC1 mRNA] (PMID 27392435)
- [Cisplatin co-treated with jinfukang] results in decreased expression of BNC2 mRNA (PMID 27392435)
- Cisplatin promotes the reaction [jinfukang results in decreased expression of BNIP1 mRNA] (PMID 27392435)
- jinfukang promotes the reaction [Cisplatin results in decreased expression of BNIP1 mRNA] (PMID 27392435)
- [Cisplatin co-treated with Berberine] results in increased expression of BNIP3 protein (PMID 36070022)
- [Cisplatin results in decreased susceptibility to Cisplatin] which results in increased expression of BNIP3 mRNA (PMID 30871063)
- [eprenetapopt co-treated with Cisplatin] results in decreased expression of BNIP3 mRNA (PMID 29690507)
- Oxygen deficiency inhibits the reaction [Cisplatin results in decreased expression of BNIP3 mRNA] (PMID 29690507)
- Oxygen deficiency inhibits the reaction [[eprenetapopt co-treated with Cisplatin] results in decreased expression of BNIP3 mRNA] (PMID 29690507)
- BNIP3L protein affects the reaction [[Berberine co-treated with Cisplatin] results in increased lipidation of MAP1LC3B protein] (PMID 36070022)
- [Cisplatin co-treated with Berberine] results in increased expression of BNIP3L protein (PMID 36070022)
- [Cisplatin co-treated with jinfukang] results in decreased expression of BOC mRNA (PMID 27392435)
- [Cisplatin co-treated with jinfukang] results in increased expression of BORCS7-ASMT mRNA (PMID 27392435)
- [Cisplatin co-treated with jinfukang] results in increased expression of BORCS8 mRNA (PMID 27392435)
- [Cisplatin co-treated with jinfukang] results in decreased expression of BORCS8-MEF2B mRNA (PMID 27392435)
- [Cisplatin co-treated with jinfukang] results in increased expression of BPHL mRNA (PMID 27392435)
- [Cisplatin co-treated with jinfukang] results in decreased expression of BRAF mRNA (PMID 27392435)
- [Cisplatin co-treated with Quercetin] results in increased expression of BRAF mRNA (PMID 27514524)
- [Cisplatin co-treated with jinfukang] results in increased expression of BRAT1 mRNA (PMID 27392435)
- BRCA1 mutant form promotes the reaction [RRM2 mutant form promotes the reaction [TP53 mutant form promotes the reaction [Cisplatin results in increased activity of and results in increased phosphorylation of CHEK1 protein]]] (PMID 21875941)
- BRCA1 mutant form promotes the reaction [RRM2 mutant form promotes the reaction [TP53 mutant form promotes the reaction [Cisplatin results in increased phosphorylation of H2AX protein]]] (PMID 21875941)
- BRCA1 mutant form promotes the reaction [RRM2 mutant form promotes the reaction [TP53 mutant form results in increased susceptibility to Cisplatin]] (PMID 21875941)
- BRCA1 protein results in decreased susceptibility to Cisplatin (PMID 20603439)
- BRCA1 results in decreased susceptibility to Cisplatin (PMID 21633166, 21854619)
- [Cisplatin results in decreased susceptibility to Cisplatin] which results in increased expression of BRCA1 mRNA (PMID 30871063)
- ESR2 protein inhibits the reaction [Cisplatin results in increased expression of BRCA1 mRNA] (PMID 20623183)
- ESR2 protein inhibits the reaction [Cisplatin results in increased expression of BRCA1 protein] (PMID 20623183)
- Vorinostat inhibits the reaction [BRCA1 results in decreased susceptibility to Cisplatin] (PMID 21854619)
- BRCA2 protein results in decreased susceptibility to Cisplatin (PMID 21385444)
- BRCA2 results in decreased susceptibility to Cisplatin (PMID 21633166)
- [Cisplatin results in decreased susceptibility to Cisplatin] which results in increased expression of BRCA2 mRNA (PMID 30871063)
- [Cisplatin co-treated with jinfukang] results in decreased expression of BRD1 mRNA (PMID 27392435)
- BRIP1 protein results in decreased susceptibility to Cisplatin (PMID 21115814)
- [Cisplatin co-treated with jinfukang] results in decreased expression of BRIP1 mRNA (PMID 27392435)
- [Piroxicam co-treated with Cisplatin] results in decreased expression of BRMS1 mRNA (PMID 21858171)
- [Cisplatin co-treated with jinfukang] results in increased expression of BRMS1L mRNA (PMID 27392435)
- [Cisplatin co-treated with jinfukang] results in increased expression of BSCL2 mRNA (PMID 27392435)
- [BSG binds to PPIA] which results in decreased susceptibility to Cisplatin (PMID 21956400)
- [[BSG binds to PPIA] which results in decreased susceptibility to Cisplatin] which results in increased expression of MMP9 (PMID 21956400)
- BSG protein results in decreased susceptibility to Cisplatin (PMID 21165561)
- [Cisplatin co-treated with jinfukang] results in decreased expression of BST1 mRNA (PMID 27392435)
- [Cisplatin co-treated with jinfukang] results in increased expression of BTBD19 mRNA (PMID 27392435)
- [Cisplatin co-treated with jinfukang] results in increased expression of BTBD8 mRNA (PMID 27392435)
- [Cisplatin co-treated with jinfukang] results in decreased expression of BTBD9 mRNA (PMID 27392435)
- [Cisplatin co-treated with jinfukang] results in increased expression of BTD mRNA (PMID 27392435)
- Cisplatin affects the reaction [Piroxicam results in decreased expression of BTG1 mRNA] (PMID 21858171)
- [Cisplatin co-treated with jinfukang] results in decreased expression of BTG1 mRNA (PMID 27392435)
- BTG2 protein affects the susceptibility to Cisplatin (PMID 16217747)
- [Cisplatin co-treated with jinfukang] results in decreased expression of BTN2A1 mRNA (PMID 27392435)
- [Cisplatin co-treated with jinfukang] results in increased expression of BTN3A1 mRNA (PMID 27392435)
- [Cisplatin co-treated with jinfukang] results in increased expression of BTN3A2 mRNA (PMID 27392435)
- [Cisplatin co-treated with jinfukang] results in increased expression of BTN3A3 mRNA (PMID 27392435)
- [Cisplatin co-treated with jinfukang] results in increased expression of BTNL9 mRNA (PMID 27392435)
- [Piroxicam co-treated with Cisplatin] results in decreased expression of BUB1 mRNA (PMID 21858171)
- [Cisplatin co-treated with jinfukang] results in decreased expression of BUB1B mRNA (PMID 27392435)
- Cisplatin inhibits the reaction [Piroxicam results in decreased expression of BUB1B mRNA] (PMID 21858171)
- [Cisplatin co-treated with jinfukang] results in increased expression of C10ORF95 mRNA (PMID 27392435)
- [Cisplatin co-treated with jinfukang] results in increased expression of C10ORF95-AS1 mRNA (PMID 27392435)
- [Cisplatin co-treated with jinfukang] results in decreased expression of C11ORF42 mRNA (PMID 27392435)
- C11ORF68 protein affects the susceptibility to Cisplatin (PMID 16217747)
- [Cisplatin co-treated with jinfukang] results in increased expression of C11ORF71 mRNA (PMID 27392435)
- [Cisplatin co-treated with jinfukang] results in increased expression of C11ORF86 mRNA (PMID 27392435)
- [Cisplatin co-treated with jinfukang] results in decreased expression of C11ORF91 mRNA (PMID 27392435)
- [Cisplatin co-treated with jinfukang] results in increased expression of C15ORF39 mRNA (PMID 27392435)
- [Cisplatin co-treated with jinfukang] results in increased expression of C16ORF74 mRNA (PMID 27392435)
- [Cisplatin co-treated with jinfukang] results in increased expression of C16ORF95 mRNA (PMID 27392435)
- [Cisplatin co-treated with jinfukang] results in increased expression of C17ORF100 mRNA (PMID 27392435)
- [Cisplatin co-treated with jinfukang] results in decreased expression of C19ORF18 mRNA (PMID 27392435)
- [Cisplatin co-treated with jinfukang] results in decreased expression of C19ORF38 mRNA (PMID 27392435)
- [Cisplatin co-treated with jinfukang] results in increased expression of C19ORF73 mRNA (PMID 27392435)
- [Piroxicam co-treated with Cisplatin] results in decreased expression of C1D mRNA (PMID 21858171)
- [Cisplatin co-treated with jinfukang] results in increased expression of C1GALT1C1 mRNA (PMID 27392435)
- [Cisplatin co-treated with jinfukang] results in increased expression of C1ORF116 mRNA (PMID 27392435)
- [Cisplatin co-treated with jinfukang] results in increased expression of C1ORF216 mRNA (PMID 27392435)
- [Cisplatin co-treated with jinfukang] results in increased expression of C1QTNF1-AS1 mRNA (PMID 27392435)
- [Cisplatin co-treated with jinfukang] results in increased expression of C1QTNF6 mRNA (PMID 27392435)
- [Cisplatin co-treated with jinfukang] results in increased expression of C1R mRNA (PMID 27392435)
- [Cisplatin co-treated with jinfukang] results in increased expression of C1RL mRNA (PMID 27392435)
- [Cisplatin co-treated with jinfukang] results in increased expression of C1S mRNA (PMID 27392435)
- [Cisplatin co-treated with jinfukang] results in increased expression of C20ORF144 mRNA (PMID 27392435)
- [Cisplatin co-treated with jinfukang] results in decreased expression of C20ORF204 mRNA (PMID 27392435)
- [Cisplatin co-treated with jinfukang] results in decreased expression of C21ORF91 mRNA (PMID 27392435)
- [Cisplatin co-treated with jinfukang] results in increased expression of C22ORF23 mRNA (PMID 27392435)
- [Cisplatin co-treated with jinfukang] results in increased expression of C2ORF15 mRNA (PMID 27392435)
- [Cisplatin co-treated with jinfukang] results in increased expression of C2ORF68 mRNA (PMID 27392435)
- [Cisplatin co-treated with jinfukang] results in increased expression of C2ORF74 mRNA (PMID 27392435)
- [Cisplatin co-treated with Panobinostat] affects the expression of C3 mRNA (PMID 21791302)
- [Cisplatin co-treated with jinfukang] results in increased expression of C3ORF18 mRNA (PMID 27392435)
- [Cisplatin co-treated with jinfukang] results in decreased expression of C3ORF20 mRNA (PMID 27392435)
- [Cisplatin co-treated with jinfukang] results in decreased expression of C3ORF80 mRNA (PMID 27392435)
- [Cisplatin co-treated with jinfukang] results in decreased expression of C4BPB mRNA (PMID 27392435)
- [Cisplatin co-treated with jinfukang] results in increased expression of C4ORF36 mRNA (PMID 27392435)
- [Cisplatin co-treated with jinfukang] results in decreased expression of C5ORF34 mRNA (PMID 27392435)
- [Cisplatin co-treated with jinfukang] results in decreased expression of C6ORF141 mRNA (PMID 27392435)
- [Cisplatin co-treated with jinfukang] results in increased expression of C7ORF57 mRNA (PMID 27392435)
- [Cisplatin co-treated with jinfukang] results in increased expression of C8ORF82 mRNA (PMID 27392435)
- [Cisplatin co-treated with jinfukang] results in decreased expression of C8ORF88 mRNA (PMID 27392435)
- [Cisplatin co-treated with jinfukang] results in decreased expression of C9ORF40 mRNA (PMID 27392435)
- [Cisplatin co-treated with jinfukang] results in increased expression of CA12 mRNA (PMID 27392435)
- [Cisplatin co-treated with jinfukang] results in decreased expression of CA13 mRNA (PMID 27392435)
- CA2 protein affects the susceptibility to Cisplatin (PMID 16217747)
- [Cisplatin co-treated with jinfukang] results in decreased expression of CAB39L mRNA (PMID 27392435)
- [Cisplatin co-treated with jinfukang] results in decreased expression of CABCOCO1 mRNA (PMID 27392435)
- [Cisplatin co-treated with jinfukang] results in increased expression of CABYR mRNA (PMID 27392435)
- [Cisplatin co-treated with jinfukang] results in decreased expression of CACHD1 mRNA (PMID 27392435)
- [Cisplatin co-treated with jinfukang] results in decreased expression of CACNA1D mRNA (PMID 27392435)
- [Cisplatin co-treated with jinfukang] results in decreased expression of CACNA1H mRNA (PMID 27392435)
- [Cisplatin co-treated with jinfukang] results in decreased expression of CACNA2D1 mRNA (PMID 27392435)
- [Cisplatin co-treated with jinfukang] results in increased expression of CACNG6 mRNA (PMID 27392435)
- Cisplatin inhibits the reaction [Piroxicam results in decreased expression of CACYBP mRNA] (PMID 21858171)
- [Piroxicam co-treated with Cisplatin] results in decreased expression of CAD mRNA (PMID 21858171)
- Cisplatin promotes the reaction [jinfukang results in decreased expression of CADM1 mRNA] (PMID 27392435)
- jinfukang promotes the reaction [Cisplatin results in decreased expression of CADM1 mRNA] (PMID 27392435)
- CALCB protein affects the susceptibility to Cisplatin (PMID 16217747)
- [Cisplatin co-treated with jinfukang] results in decreased expression of CALCB mRNA (PMID 27392435)
- [Cisplatin co-treated with jinfukang] results in increased expression of CALCOCO1 mRNA (PMID 27392435)
- Cisplatin affects the reaction [Azacitidine results in increased expression of CALHM2 mRNA] (PMID 36336710)
- [Cisplatin co-treated with jinfukang] results in decreased expression of CALM2 mRNA (PMID 27392435)
- [Cisplatin co-treated with jinfukang] results in increased expression of CALML6 mRNA (PMID 27392435)
- [Cisplatin co-treated with jinfukang] results in increased expression of CALY mRNA (PMID 27392435)
- [Cisplatin co-treated with jinfukang] results in increased expression of CAMK1 mRNA (PMID 27392435)
- [Cisplatin co-treated with jinfukang] results in decreased expression of CAMK1D mRNA (PMID 27392435)
- Cisplatin promotes the reaction [jinfukang results in decreased expression of CAMK1D mRNA] (PMID 27392435)
- jinfukang promotes the reaction [Cisplatin results in decreased expression of CAMK1D mRNA] (PMID 27392435)
- [Cisplatin co-treated with jinfukang] results in decreased expression of CAMK2D mRNA (PMID 27392435)
- [Cisplatin co-treated with jinfukang] results in increased expression of CAMK2G mRNA (PMID 27392435)
- [Cisplatin co-treated with jinfukang] results in decreased expression of CAMKMT mRNA (PMID 27392435)
- [Cisplatin co-treated with jinfukang] results in decreased expression of CAMSAP2 mRNA (PMID 27392435)
- [Cisplatin co-treated with jinfukang] results in increased expression of CANT1 mRNA (PMID 27392435)
- [Piroxicam co-treated with Cisplatin] results in increased expression of CANX mRNA (PMID 21858171)
- [Cisplatin co-treated with jinfukang] results in decreased expression of CAP2 mRNA (PMID 27392435)
- [Cisplatin co-treated with jinfukang] results in increased expression of CAPG mRNA (PMID 27392435)
- calpain inhibitor III inhibits the reaction [CAPN1 protein results in increased susceptibility to Cisplatin] (PMID 20878076)
- CAPN1 protein affects the reaction [Cisplatin results in increased cleavage of CASP3 protein] (PMID 35525317)
- CAPN1 protein affects the reaction [Cisplatin results in increased cleavage of CASP9 protein] (PMID 35525317)
- CAPN1 protein affects the reaction [Cisplatin results in increased cleavage of GSDME protein] (PMID 35525317)
- CAPN1 protein affects the susceptibility to Cisplatin (PMID 35525317)
- CAPN1 protein results in increased susceptibility to Cisplatin (PMID 20878076)
- [Cisplatin co-treated with jinfukang] results in increased expression of CAPN1 mRNA (PMID 27392435)
- CAPN2 protein affects the reaction [Cisplatin results in increased cleavage of CASP3 protein] (PMID 35525317)
- CAPN2 protein affects the reaction [Cisplatin results in increased cleavage of CASP9 protein] (PMID 35525317)
- CAPN2 protein affects the reaction [Cisplatin results in increased cleavage of GSDME protein] (PMID 35525317)
- CAPN2 protein affects the susceptibility to Cisplatin (PMID 35525317)
- CAPN2 protein promotes the reaction [GCS-100 inhibits the reaction [GAL3 protein results in increased susceptibility to Cisplatin]] (PMID 21368866)
- GAL3 protein inhibits the reaction [Cisplatin results in increased activity of CAPN2 protein] (PMID 21368866)
- PD 150606 inhibits the reaction [Cisplatin results in increased activity of CAPN2 protein] (PMID 21368866)
- [Cisplatin co-treated with jinfukang] results in increased expression of CAPN5 mRNA (PMID 27392435)
- CAPNS1 protein results in increased susceptibility to Cisplatin (PMID 27994509)
- [Cisplatin co-treated with jinfukang] results in increased expression of CAPS mRNA (PMID 27392435)
- [Cisplatin co-treated with jinfukang] results in decreased expression of CAPS2 mRNA (PMID 27392435)
- Cisplatin inhibits the reaction [Piroxicam results in decreased expression of CAPZA2 mRNA] (PMID 21858171)
- [Cisplatin co-treated with jinfukang] results in decreased expression of CAPZB mRNA (PMID 27392435)
- [Cisplatin co-treated with jinfukang] results in increased expression of CARD10 mRNA (PMID 27392435)
- [Cisplatin co-treated with jinfukang] results in increased expression of CARF mRNA (PMID 27392435)
- [Cisplatin co-treated with jinfukang] results in decreased expression of CASC15 mRNA (PMID 27392435)
- [Cisplatin co-treated with jinfukang] results in increased expression of CASKIN1 mRNA (PMID 27392435)
- [Cisplatin co-treated with jinfukang] results in increased expression of CASP1 mRNA (PMID 27392435)
- Cisplatin promotes the reaction [jinfukang results in increased expression of CASP1 mRNA] (PMID 27392435)
- ginsenoside Rg3 inhibits the reaction [Cisplatin results in increased expression of CASP1 protein] (PMID 34423507)
- jinfukang promotes the reaction [Cisplatin results in increased expression of CASP1 mRNA] (PMID 27392435)
- [Cisplatin co-treated with jinfukang] results in increased expression of CASP10 mRNA (PMID 27392435)
- [Vorinostat co-treated with Cisplatin] results in increased activity of CASP12 protein (PMID 19280190)
- ESR2 protein promotes the reaction [Cisplatin results in increased expression of CASP2 protein] (PMID 20623183)
- 2-(2-amino-3-methoxyphenyl)-4H-1-benzopyran-4-one inhibits the reaction [Cisplatin results in increased activity of CASP3 protein] (PMID 20802529)
- [3-(4-methylphenylsulfonyl)-2-propenenitrile inhibits the reaction [FAM168A results in decreased susceptibility to Cisplatin]] which results in increased cleavage of CASP3 protein (PMID 23251525)
- 4-amylcinnamoylanthranilic acid inhibits the reaction [Eicosapentaenoic Acid promotes the reaction [Cisplatin results in increased activity of CASP3 protein]] (PMID 35395232)
- [4-methylene-2-octyl-5-oxofuran-3-carboxylic acid co-treated with Cisplatin] results in increased cleavage of and results in decreased expression of CASP3 protein (PMID 21442130)
- [4-methylene-2-octyl-5-oxofuran-3-carboxylic acid co-treated with Cisplatin] results in increased cleavage of and results in increased activity of CASP3 protein (PMID 21442130)
- 8-(4-chloro-phenylthio)-2'-O-methyladenosine-3'-5'-cyclic monophosphate inhibits the reaction [Cisplatin results in increased cleavage of and results in increased activity of CASP3 protein] (PMID 21745194)
- acetyl-aspartyl-glutamyl-valyl-aspartal inhibits the reaction [Cisplatin results in increased activity of CASP3 protein] (PMID 23747833)
- acetyl-aspartyl-glutamyl-valyl-aspartal inhibits the reaction [[GJB1 protein co-treated with GJB2 protein] promotes the reaction [Cisplatin results in increased activity of CASP3 protein]] (PMID 23747833)
- Acetylcysteine inhibits the reaction [Arsenic Trioxide promotes the reaction [Cisplatin results in increased cleavage of CASP3 protein]] (PMID 29944906)
- Acetylcysteine inhibits the reaction [[Berberine co-treated with Cisplatin] results in increased cleavage of CASP3 protein] (PMID 36070022)
- Acetylcysteine inhibits the reaction [[Cisplatin co-treated with FASLG protein] results in increased activity of CASP3 protein] (PMID 17574045)
- Acetylcysteine inhibits the reaction [Cisplatin promotes the reaction [Arsenic Trioxide results in increased cleavage of CASP3 protein]] (PMID 29944906)
- Acetylcysteine inhibits the reaction [Cisplatin results in increased activity of CASP3 protein] (PMID 21166495, 27417252)
- Acetylcysteine inhibits the reaction [Cisplatin results in increased cleavage of CASP3 protein] (PMID 15496615)
- Acetylcysteine inhibits the reaction [[S100A11 mutant form results in increased susceptibility to Cisplatin] which results in increased cleavage of CASP3 protein] (PMID 25940438)
- [andrographolide co-treated with Cisplatin] results in increased expression of CASP3 mRNA (PMID 24563380)
- Arsenic Trioxide promotes the reaction [Cisplatin results in increased cleavage of CASP3 protein] (PMID 29944906)
- astilbin inhibits the reaction [Cisplatin results in increased cleavage of CASP3 protein] (PMID 29471006)
- benzyloxycarbonyl-leucyl-glutamyl-histidyl-aspartic acid fluoromethyl ketone inhibits the reaction [[Cisplatin co-treated with FASLG protein] results in increased activity of CASP3 protein] (PMID 17574045)
- benzyloxycarbonyl-valyl-alanyl-aspartic acid analog inhibits the reaction [[Cisplatin co-treated with chrysin] results in increased cleavage of CASP3 protein] (PMID 25770930)
- [Berberine co-treated with Cisplatin] results in increased cleavage of CASP3 protein (PMID 36070022)
- beta-solamarine promotes the reaction [Cisplatin results in increased activity of CASP3 protein] (PMID 17619073)
- calpeptin inhibits the reaction [Cisplatin results in increased cleavage of CASP3 protein] (PMID 35525317)
- Carbidopa inhibits the reaction [Cisplatin results in increased cleavage of CASP3 protein] (PMID 34560070)
- CAV1 protein promotes the reaction [Cisplatin results in increased activity of CASP3 protein] (PMID 35622184)
- CD40LG protein inhibits the reaction [Cisplatin promotes the reaction [CASP3 protein results in increased cleavage of PARP1 protein]] (PMID 16545138)
- Chloroquine promotes the reaction [Cisplatin results in increased expression of CASP3 protein] (PMID 25987058)
- [[Chlorpyrifos co-treated with decamethrin co-treated with polymarcine co-treated with Glyphosate] results in decreased susceptibility to Cisplatin] which results in decreased expression of CASP3 mRNA (PMID 32800223)
- [[Chlorpyrifos co-treated with decamethrin co-treated with polymarcine co-treated with Glyphosate] results in decreased susceptibility to Cisplatin] which results in decreased expression of CASP3 protein (PMID 32800223)
- [Cisplatin co-treated with Bortezomib] results in increased activity of CASP3 protein (PMID 16357177)
- [Cisplatin co-treated with CDKN1A protein] results in increased cleavage of CASP3 protein (PMID 18483502)
- [Cisplatin co-treated with chrysin] results in increased cleavage of CASP3 protein (PMID 25770930)
- [Cisplatin co-treated with FASLG protein] results in increased activity of CASP3 protein (PMID 17574045)
- [Cisplatin co-treated with fisetin] results in increased cleavage of and results in increased activity of CASP3 protein (PMID 21216935)
- [Cisplatin co-treated with Roflumilast] results in increased expression of CASP3 mRNA (PMID 33757793)
- [Cisplatin co-treated with S63845] results in increased cleavage of CASP3 protein (PMID 37760451)
- Cisplatin inhibits the reaction [Oleanolic Acid results in increased cleavage of CASP3 protein] (PMID 31306688)
- Cisplatin promotes the reaction [5-((2,6-dichlorobenzyl)sulfonyl)-3-((3,5-dimethyl-4-((2-(pyrrolidin-1-ylmethyl)pyrrolidin-1-yl)carbonyl)-1H-pyrrol-2-yl)methylene)-1,3-dihydro-2H-indol-2-one results in increased cleavage of CASP3 protein] (PMID 20661229)
- Cisplatin promotes the reaction [Arsenic Trioxide results in increased cleavage of CASP3 protein] (PMID 29944906)
- Cisplatin promotes the reaction [CASP3 protein results in increased cleavage of PARP1 protein] (PMID 16545138)
- Cisplatin promotes the reaction [eprenetapopt results in increased cleavage of CASP3 protein] (PMID 29690507)
- Cisplatin promotes the reaction [(+)-JQ1 compound results in increased cleavage of CASP3 protein] (PMID 29567272)
- Cisplatin promotes the reaction [Metformin results in increased activity of CASP3 protein] (PMID 21388661)
- Cisplatin promotes the reaction [Roflumilast results in increased activity of CASP3 protein] (PMID 33757793)
- Cisplatin promotes the reaction [Roflumilast results in increased expression of CASP3 mRNA] (PMID 33757793)
- Cisplatin promotes the reaction [S63845 results in increased cleavage of CASP3 protein] (PMID 37760451)
- Cisplatin promotes the reaction [SC-66 compound results in increased cleavage of CASP3 protein] (PMID 34687144)
- Cisplatin promotes the reaction [TNFSF10 protein results in increased cleavage of and results in increased activity of CASP3 protein] (PMID 20856198, 21037225)
- [Cisplatin promotes the reaction [TNFSF10 protein results in increased cleavage of and results in increased activity of CASP3 protein]] which results in increased cleavage of XIAP protein (PMID 20856198)
- Cisplatin results in decreased expression of and results in increased cleavage of CASP3 protein (PMID 29962303)
- [Cisplatin results in decreased susceptibility to Cisplatin] which results in increased expression of CASP3 mRNA (PMID 30871063)
- Cisplatin results in increased activity of and results in increased cleavage of CASP3 protein (PMID 17399942, 36425765)
- [Cisplatin results in increased activity of CASP3 protein] which results in increased cleavage of PARP1 protein (PMID 18176112)
- Cisplatin results in increased cleavage of and results in increased activity of CASP3 protein (PMID 17853063, 20623264, 21216935)
- Cisplatin results in increased expression of and results in increased cleavage of CASP3 protein (PMID 20674069)
- CITED2 mutant form promotes the reaction [Cisplatin results in increased cleavage of CASP3 protein] (PMID 21660965)
- [CITED2 results in decreased susceptibility to Cisplatin] which results in decreased activity of CASP3 protein (PMID 21660965)
- CXCL8 inhibits the reaction [Cisplatin results in increased activity of CASP3 protein] (PMID 21742513)
- Deferoxamine inhibits the reaction [Cisplatin results in increased cleavage of CASP3 protein] (PMID 34126102)
- DICER1 mutant form inhibits the reaction [Cisplatin results in increased cleavage of CASP3 protein] (PMID 25940438)
- Eicosapentaenoic Acid promotes the reaction [Cisplatin results in increased activity of CASP3 protein] (PMID 35395232)
- ESR2 protein promotes the reaction [Cisplatin results in increased expression of CASP3 protein] (PMID 20623183)
- FAM168A protein inhibits the reaction [Cisplatin results in increased cleavage of CASP3 protein] (PMID 21334329)
- [Fluorouracil co-treated with Cisplatin] results in increased activity of CASP3 protein (PMID 16803524)
- [Fluorouracil co-treated with Cisplatin] results in increased expression of CASP3 protein (PMID 16803524)
- GCS-100 promotes the reaction [Cisplatin results in increased activity of CASP3 protein] (PMID 21368866)
- GJA1 protein affects the reaction [Cisplatin results in increased cleavage of CASP3 protein] (PMID 34785303)
- [GJB1 protein co-treated with GJB2 protein] promotes the reaction [Cisplatin results in increased activity of CASP3 protein] (PMID 23747833)
- [Glycyrrhizic Acid co-treated with Cisplatin] results in increased expression of CASP3 mRNA (PMID 37659683)
